MNXR206678: reaction in the MetaNetX namespace

Reaction: 3(S),12(R)-dihydroxy-5-oxo-eicosa-8E,10E,14Z-trienoyl-CoA (MNXM1560393) = 5-oxo-12(R)-hydroxy-eicosa-2E,8E,10E,14Z-tetraenoyl-CoA (MNXM1560396) + H2O (WATER)
Mass and charge balanced.
Compounds:
- 3(S),12(R)-dihydroxy-5-oxo-eicosa-8E,10E,14Z-trienoyl-CoA (MNXM1560393; vmhM:CE5344), C41H62N7O20P3S, charge -4, SMILES CCCCC/C=C/C[C@H](O)/C=C/C=C/CCC(=O)C[C@H](O)CC(=O)SCCN=C([O-])CCN=C([O-])[C@@H](O)C(C)(C)COP(=O)(O)OP(=O)(O)OC[C@@H]1O[C@H](N2C=NC3=C(N)N=CN=C32)[C@@H](O)[C@H]1OP(=O)([O-])[O-]
- 5-oxo-12(R)-hydroxy-eicosa-2E,8E,10E,14Z-tetraenoyl-CoA (MNXM1560396; vmhM:CE5347), C41H60N7O19P3S, charge -4, SMILES CCCC[C@H](O)/C=C/CC/C=C/C=C/CCC(=O)C/C=C/C(=O)SCCN=C([O-])CCN=C([O-])[C@@H](O)C(C)(C)COP(=O)(O)OP(=O)(O)OC[C@@H]1O[C@H](N2C=NC3=C(N)N=CN=C32)[C@@H](O)[C@H]1OP(=O)([O-])[O-]
- H2O (WATER; mnx:WATER), H2O, charge 0, SMILES [H]O[H]

The same reaction in each source database:
- VMH RE3337M: Water + 5-oxo-12(R)-hydroxy-eicosa-2E,8E,10E,14Z-tetraenoyl-CoA => 3(S),12(R)-dihydroxy-5-oxo-eicosa-8E,10E,14Z-trienoyl-CoA
- VMH RE3337X: Water + 5-oxo-12(R)-hydroxy-eicosa-2E,8E,10E,14Z-tetraenoyl-CoA => 3(S),12(R)-dihydroxy-5-oxo-eicosa-8E,10E,14Z-trienoyl-CoA
